Relations of Homo sapiens N(5)-[(hydroxyamino)(imino)methyl]-L-ornithinium(1+) in HumanCyc, through Pathway Commons
Pathway Commons derived these pairs by rule from the database's reactions. Any PMIDs belong to those reactions, and may not test the pair.

N(5)-[(hydroxyamino)(imino)methyl]-L-ornithinium(1+) is produced from L-argininium(1+).
N(5)-[(hydroxyamino)(imino)methyl]-L-ornithinium(1+) is used to produce L-citrulline zwitterion; nitric oxide.